Possible Homo sapiens genes, matched automatically to the figure's text: GC, IL4R, IL21R, CD40, BCR, CXCR5

Caption: Pathways leading to IgE switched B cells in IgE‐mediated allergy: Germinal center reaction and extrafollicular response. The two models, germinal center (GC; to the left) and extrafollicular (EF; to the right), depict the major events leading up to plasma cells/plasmablasts and/or memory B cells from each pathway. Some key molecular factors are indicated, such as IL‐4 and IL‐21. Abbreviations: BCR, B‐cell receptor; DZ, dark zone; EF, extrafollicular; FDC, follicular dendritic cell; GC, germinal center; LLPC, long‐lived plasma cell; LZ, light zone; TFH, T follicular helper cell
Paper: Allergic Sensitization to Inhalant Allergens in the Upper Respiratory Tract—the B Cell Side. Ola Grimsholm, et al. Allergy. 2026 Jan 23;81(6). PMC13256273, F3
Pathway figure: Pathways leading to IgE switched B cells in IgE‐mediated allergy: Germinal center reaction and extrafollicular response
